Organism: Homo sapiens
Category: Metabolite Pathway / Drug Action

## Compounds and other labels in the diagram
Carisoprodol

Pathway: Carisoprodol Drug Metabolism Action Pathway (SMP0142852)